Curated chemical-gene interactions, Comparative Toxicogenomics Database
Organism: Rattus norvegicus

The compound results in increased activity of protein:
- Cyp1a1 (PMID 15895106)

Interactions in context:
- the compound inhibits the reaction [3,4-Dihydroxyphenylacetic Acid analog binds to ACTB protein] (PMID 19743802)

Effects on cell and tissue processes:
- the compound results in decreased proton-transporting ATPase activity, rotational mechanism, in Brain, Mitochondria (PMID 10882397)

Compound: epicatechin gallate (MeSH C062669)
